Relations of Homo sapiens FOXD2 in Comparative Toxicogenomics Database, through Pathway Commons

FOXD2 is affected by 17beta-estradiol [PMID 31614463]; 4,4'-sulfonyldiphenol [PMID 31601247]; 5-aza-2'-deoxycytidine [PMID 23300844]; Resveratrol [PMID 23557933]; amosite asbestos [PMID 29626692]; arsenite(3-) [PMID 23974009]; benzo[a]pyrene [PMID 27901495, 32234424]; cisplatin [PMID 23300844, 27392435]; copper(II) sulfate [PMID 19549813]; crocidolite asbestos [PMID 29626692]; hydrogen peroxide [PMID 20044591]; leflunomide [PMID 28988120]; menadione [PMID 20044591]; silicon dioxide [PMID 25895662]; thapsigargin [PMID 29453283]; tunicamycin [PMID 29453283]; valproic acid [PMID 23527032, 29154799].